MNXR163602: 1H-pyrrole-2-carbonyl-[peptidyl-carrier protein] chlorinase

Reaction: FADH2 (MNXM1105762) + O2 (MNXM735438) + chloride (MNXM735978) + 5-Chloro-1H-pyrrole-2-carbonyl-[peptidyl-carrier protein] (MNXM743694) = FAD (MNXM1364149) + 4,5-Dichloro-1H-pyrrole-2-carbonyl-[peptidyl-carrier protein] (MNXM743695) + 2 H2O (WATER)
Not balanced or not checked.
EC numbers: 1.14.19.56 (1H-pyrrole-2-carbonyl-[peptidyl-carrier protein] chlorinase)

The same reaction in each source database:
- KEGG R12022: 5-Chloro-1H-pyrrole-2-carbonyl-[peptidyl-carrier protein] + FADH2 + Cl- + Oxygen <=> 4,5-Dichloro-1H-pyrrole-2-carbonyl-[peptidyl-carrier protein] + FAD + 2 H2O
